mevalonate pathway I

Organism: Homo sapiens
Source: HumanCyc 17.1

Identifier: PWY-922
Synonyms: isopentenyl diphosphate biosynthesis - mevalonate dependent; isoprenoid pathway; MVA pathway
Pathway class: Mevalonate Pathways
Evidence: computational, experimental

Summary:
General Background The biosynthesis of 3-methylbut-3-en-1-yl diphosphate (IPP) occurs via the mevalonate pathway I (MVA pathway, this pathway). IPP is synthesized from the condensation of three acetyl-CoA molecules. About This Pathway In humans, the mevalonate pathway leads to cholesterol biosynthesis I, bile acid biosynthesis, neutral pathway and all steroid biosynthesis pathways via the formation of farnesyl diphosphate (FPP). IPP from this pathway is also used to synthesize cytosolic geranylgeranyl diphosphate (GGPP) which is used (along with FPP) for the prenylation of proteins.

Reaction steps:
1. 2 acetyl-CoA <=> acetoacetyl-CoA + coenzyme A (EC 2.3.1.9; ACETYL-COA-ACETYLTRANSFER-RXN)
   enzyme: trifunctional enzyme beta subunit, mitochondrial precursor, encoded by HADHB; located in mitochondrion
   enzyme: acetyl-CoA acetyltransferase, encoded by ACAT1; activated by K+ (allosteric), Na+ (allosteric); evidence: experimental, PMID 17371050. Note: General Background Thiolases are ubiquitous and important enzymes. They function in both degradative and synthetic pathways. The degradative thiolases have a broad chain length specificity and are also termed 3-ketoacyl-CoA thiolases (EC 2.3.1.16), while the synthetic thiolases (EC 2.3.1.9), which can use only short chain fatty acyl-CoA molecules (maximally up to C4), are also known as acetoacetyl-CoA thiolases [PMID 17371050]. Some thiolases are dimers, but most thiolases are tetramers [PMID 16356722]. Mammalian tissues have at least four types of thiolases, which are found in different intracellular locations. cytosolic acetyl-CoA acetyltransferase catalyzes the formation of acetoacetyl-CoA, which is required for cholesterol biosynthesis (see mevalonate pathway I) [PMID 4156910]. Two types of mitochondrial thiolases have been identified: One is a broad-specificity mitochondrial 3-ketoacyl-CoA thiolase (EC 2.3.1.16) which is active towards short-, medium and long-chain fatty acyl-CoA, and catalyzes the last step of fatty acids β-oxidation (see fatty acid β-oxidation I). The other is a mitochondrial acetyl-CoA acetyltransferase, which seems to function in both ketone body and isoleucine metabolism [PMID 8487503]. The fourth enzyme is a peroxisomal 3-ketoacyl-CoA thiolase. Peroxisomes have their own discrete β-oxidation system [PMID 8993538, 627552]. About This Enyme The HS01167 gene encodes a mitochondrially localized tetrameric enzyme that catalyzes the reversible formation of acetoacetyl-CoA from two molecules of acetyl-CoA [PMID 1684944, 1351831]. The gene spans approximately 27 kb and contains 12 exons interrupted by 11 introns. The mitochondrial acetoacetyl-CoA thiolase is specific for acetoacetyl-CoA and 2-methylacetoacetyl-CoA [PMID 8487503], and has a broad tissue distribution [PMID 5725512]. The mitochondrial acetyl-CoA acetyltransferase is important in the pathways for the synthesis and degradation of ketone bodies as well as for the degradation of 2-methylacetoacetyl-CoA, which is degraded with a similar catalytic efficiency as acetoacetyl-CoA [PMID 17371050]. The enzyme is activated about 3-fold by K+ ions, which bind near the CoA binding site and the catalytic site. Another binding site binds Na+ ions [PMID 17371050]. Defects in the HS01167 gene are associated with the alpha-methylacetoaceticaciduria disorder, an inborn error of isoleucine catabolism characterized by urinary excretion of 2-methyl-3-hydroxybutyric acid, 2-methylacetoacetic acid, tiglylglycine, and butanone [PMID 1979337, 1715688].
   enzyme: acetyl-CoA acetyltransferase, encoded by ACAT2; evidence: experimental, PMID 15733928. Note: General Background Thiolases are ubiquitous and important enzymes. They function in both degradative and synthetic pathways. The degradative thiolases have a broad chain length specificity and are also termed 3-ketoacyl-CoA thiolases (EC 2.3.1.16), while the synthetic thiolases (EC 2.3.1.9), which can use only short chain fatty acyl-CoA molecules (maximally up to C4), are also known as acetoacetyl-CoA thiolases [PMID 17371050]. Some thiolases are dimers, but most thiolases are tetramers [PMID 16356722]. Mammalian tissues have at least four types of thiolases, which are found in different intracellular locations. cytosolic acetyl-CoA acetyltransferase catalyzes the formation of acetoacetyl-CoA, which is required for cholesterol biosynthesis (see mevalonate pathway I) [PMID 4156910]. Two types of mitochondrial thiolases have been identified: One is a broad-specificity mitochondrial 3-ketoacyl-CoA thiolase (EC 2.3.1.16) which is active towards short-, medium and long-chain fatty acyl-CoA, and catalyzes the last step of fatty acids β-oxidation (see fatty acid β-oxidation I). The other is a mitochondrial acetyl-CoA acetyltransferase, which seems to function in both ketone body and isoleucine metabolism [PMID 8487503]. The fourth enzyme is a peroxisomal 3-ketoacyl-CoA thiolase. Peroxisomes have their own discrete β-oxidation system [PMID 8993538, 627552]. About This Enyme cytosolic acetyl-CoA acetyltransferase is an enzyme involved in lipid metabolism. The HS04399 gene has been identified by sequencing a cDNA from liver [PMID 7911016] and localized to chromosome 6 [PMID 8812443]. A recombinant protein has been purified to homogeneity, and a high resolution crystal strucure was obtained [PMID 15733928]. The enzyme is a homotetramer of exact 222 symmetry. Reported patients with HS04399 deficiency have shown severe mental retardation and hypotonus [PMID 6150136]. The ACAT2 gene shows complementary overlapping with the 3-prime region of the TCP1 gene in both mouse and human. These genes are encoded on opposite strands of DNA, as well as in opposite transcriptional orientation [PMID 2475872].
2. acetoacetyl-CoA + H2O + acetyl-CoA => H+ + coenzyme A + (S)-3-hydroxy-3-methylglutaryl-CoA (EC 2.3.3.10; HYDROXYMETHYLGLUTARYL-COA-SYNTHASE-RXN)
   enzyme: hydroxymethylglutaryl-CoA synthase, encoded by HMGCS2; located in mitochondrial matrix; evidence: experimental, PMID 7893153. Note: The mitochondrial hydroxymethylglutaryl-CoA synthase catalyzes the first irreversible step in ketogenesis, condensing acetyl-CoA with acetoacetyl-CoA to form (S)-3-hydroxy-3-methylglutaryl-CoA (HMGCoA). This reaction represents the key enzymatic regulation of ketogenesis and is controled by succinylation of the enzyme and transcriptional regulation of the gene [PMID 10051425]. Transcription of HMGCoA Synthase is induced by fatty acids mediated by the peroxisome proliferator-activated receptor binding as a heterodimer together with retinoid X receptor to a nuclear receptor response element 104 base pairs upstream of the HMGCoA Synthase gene [PMID 7913466]. The human HMGCS2 gene has been cloned and sequenced revealing a protein of 508 amino acids with 60% homology to the cytosolic HMGCoA Synthase 1 protein [PMID 7851882, 7893153]. mitochondrial hydroxymethylglutaryl-CoA synthase contains a 40 amino acid N-terminal extension that encodes a mitochondrial targeting sequence. Mutations in this gene are known to cause a deficiency leading to severe hypoketotic hypoglycemia, mild hepatomegaly, or fatty liver, and a nondiagnostic pattern of urinary organic acids with increase of medium and short chain dicarboxylic acids [PMID 11479731, 11228257]. Structural and catalytic studies of mitochondrial hydroxymethylglutaryl-CoA synthase have demonstrated a three step ping-pong reaction involving a conserved Cys-His-Glu catalytic triad and an acyl-enzyme intermediate [PMID 20346956]. In the first step of acylation, His301 acts as a catalytic base for the Cys166 nucleophilic attack of the carbonyl carbon of Acetyl-CoA, releasing CoA [PMID 238985]. In the second, condensation step, the methyl group of acetyl-Cys interacts with Gly132 to form a carbanion, that attacks the distal carbonyl of the acetoacetyl-CoA substrate [PMID 10748155]. In the final step of hydrolysis, the enzyme-HMG-CoA intermediate is hydrolyzed to release the product and regenerate the cysteine. The resolved crystal structure supports this reaction mechanism and large region featuring a thiolase fold conserved among acyl-condensing enzymes. A smaller lower region contains several α-helices and β-strands that are unique among HMGCoA synthase enzymes. The interface between the two regions forms a tunnel containing the active site [PMID 20346956].
   enzyme: hydroxymethylglutaryl-CoA synthase, encoded by HMGCS1; evidence: experimental, PMID 7913309. Note: hydroxymethylglutaryl-CoA synthase catalyzes the condensation of acetyl-CoA with acetoacetyl-CoA to form (S)-3-hydroxy-3-methylglutaryl-CoA, an early stage in the synthesis of (R)-mevalonate, a precursor of cholesterol. The HS03634 gene has been cloned and sequenced [PMID 1358203]. The gene was expressed in E. coli, and the recombinant protein was purified and characterized [PMID 7913309]. The enzyme is a homodimer of 120 kDa. Catalysis proceeds by formation of a covalent acetyl-enzyme intermediate. Kinetic data suggest that the two substrates (acetyl-CoA and acetoacetyl-CoA) compete for binding to the same site.
3. 2 H+ + (S)-3-hydroxy-3-methylglutaryl-CoA + 2 NADPH <=> (R)-mevalonate + coenzyme A + 2 NADP+ (EC 1.1.1.34; 1.1.1.34-RXN)
   enzyme: 3-hydroxy-3-methylglutaryl-coenzyme A reductase, encoded by HMGCR; inhibited by simvastatin acid (competitive), cholesterol; evidence: experimental, PMID 10698924. Note: 3-hydroxy-3-methylglutaryl-coenzyme A reductase catalyzes the reduction of (S)-3-hydroxy-3-methylglutaryl-CoA to (R)-mevalonate, the committed and rate-limiting step of cholesterol synthesis. The HS03652 gene, encoding the enzyme, has been cloned and characterized [PMID 2998972, 3866240], and the enzyme has been studied [PMID 2991281, 3860301]. Several mRNA forms have been reported [PMID 1979742]. The enzyme is regulated via a negative feedback mechanism mediated by sterols and non-sterol metabolites derived from (R)-mevalonate [PMID 12213890]. In mammalian cells this enzyme is normally suppressed by cholesterol derived from the internalization and degradation of low density lipoprotein (LDL) via the LDL receptor. Competitive inhibitors of the reductase induce the expression of LDL receptors in the liver, which in turn increases the catabolism of plasma LDL and lowers the plasma concentration of cholesterol, an important determinant of atherosclerosis. The enzyme has been targeted successfully by drugs in the clinical treatment of high serum cholesterol levels [PMID 11894121]. Three crystal structures of the catalytic portion of the enzyme, in complexes with (S)-3-hydroxy-3-methylglutaryl-CoA, with 3-hydroxy-3-methylglutarate and coenzyme A, and with 3-hydroxy-3-methylglutarate, coenzyme A and NADP+, have been obtained [PMID 10698924]. The enzymes from other mammals have been documented as dimers. The crystal structure of the human enzyme suggests that the dimers may also form tetramers [PMID 10698924].
4. (R)-mevalonate + ATP <=> ADP + H+ + mevalonate-5-phosphate (EC 2.7.1.36; MEVALONATE-KINASE-RXN)
   enzyme: mevalonate kinase, encoded by MVK; activated by (2E,6E)-farnesyl diphosphate (allosteric); inhibited by geranyl diphosphate; evidence: experimental, PMID 9325256. Note: The HS03355 gene encodes the mevalonate kinase, a key enzyme in isoprenoid and sterol synthesis that catalyzes the ATP-dependent phosphorylation of (R)-mevalonate. The human MVK gene has been cloned and sequenced [PMID 1377680, 9146921]. The enzyme is regulated by by intermediates of the cholesterol and nonsterol isoprene biosynthetic pathways [PMID 9392419]. A recomninant enzyme has been purified and characterized [PMID 9325256]. The purified enzyme had a specific activity of 37 units/mg, Mevalonate kinase deficiency caused by mutations in HS03355 results in an accumulation of (R)-mevalonate (mevalonic aciduria) which causes a variety of symptoms such as psychomotor retardation, dysmorphic features, cataracts, hepatosplenomegaly, lymphadenopathy, anemia, hypotonia, myopathy, and ataxia [PMID 10369261, 11313768].
5. mevalonate-5-phosphate + ATP <=> ADP + mevalonate-diphosphate (EC 2.7.4.2; PHOSPHOMEVALONATE-KINASE-RXN)
   enzyme: phosphomevalonate kinase, encoded by PMVK; located in peroxisomal matrix; evidence: experimental, PMID 16519518, 17902708. Note: phosphomevalonate kinase (PMK) catalyzes the phosphorylation of (R)-5-phosphomevalonate to (R)-mevalonate diphosphate, a step in the synthesis of isoprenoids and several important compounds, including cholesterol. Animal and invertebrate PMKs are not orthologous to the enzymes from plant, fungi, or bacteria. The human HS08830 gene that encodes the protein was identifed with the isolation of two overlapping cDNAs [PMID 8663599]. The gene, which is expressed in many tissues, including heart, liver, skeletal muscle, kidney, pancreas, brain, placenta, and lung [PMID 8663599], contains a consensus peroxisomal targeting motif (Ser-Arg-Leu) at the C terminus of the protein [PMID 10191291]. This finding was originally interpreted as a peroxisomal location of the enzyme. This has been challenged by more detailed studies that suggested a cytosolic location of the enzyme [PMID 14729858]. However, the latest work so far has demonstrated that the enzyme is indeed peroxisomal [PMID 17180682]. The protein has been expressed as fusion protein with GST in Escherichia coli and purified, but was not characterized thoroughly at that time [PMID 9392419]. In another study a His-tagged version of the enzyme has been expressed in E. coli and purified, and that protein was studied in more detail, providing kinetic parameters and functional analysis [PMID 16519518, 17902708]. The protein was shown to be monomeric. A crystal structure has been published [PMID 18618710].
6. mevalonate-diphosphate + ATP => ADP + isopentenyl diphosphate + phosphate + CO2 (EC 4.1.1.33; DIPHOSPHOMEVALONTE-DECARBOXYLASE-RXN)
   enzyme: diphosphomevalonate decarboxylase, encoded by MVD; inhibited by diphosphoglycolyl proline (competitive); evidence: experimental, PMID 8626466, 18823933. Note: Mevalonate pyrophosphate decarboxylase catalyzes the conversion of mevalonate pyrophosphate into isopentenyl pyrophosphate in one of the early steps in cholesterol biosynthesis. It decarboxylates and dehydrates its substrate coupled with ATP hydrolysis. The HS09566 gene encoding the enzyme has been cloned from a cDNA, and the enzyme was expressed in baculovirus/insect cell expression system and purified to about 50%, with a specific activity of 2.4 units/mg [PMID 8626466]. Transcripts of this gene were observed in liver, skeletal muscle, heart, brain, placenta, lung, kidney, and pancreas [PMID 8626466]. A his-tagged version of the enzyme has been expressed in E. coli and purified to homogeneity, and the crystal structure has been determined [PMID 18823933].
7. isopentenyl diphosphate <=> dimethylallyl diphosphate (EC 5.3.3.2; IPPISOM-RXN)
   enzyme: isopentenyl-diphosphate delta-isomerase, encoded by IDI2; located in peroxisome; evidence: experimental, PMID 17202134. Note: HS07522 encodes an enzyme that catalyzes the interconversion of 3-methylbut-3-en-1-yl diphosphate (IPP) to its highly electrophilic isomer, prenyl diphosphate (DMAPP). This is a crucial activation step in the biosynthesis of isoprenoids, as these two compounds are the substrates for successive reactions that result in the synthesis of (2E,6E)-farnesyl diphosphate and, ultimately, cholesterol. There are two isozymes in humans, one encoded by HS00895 [PMID 8188698], and the other encoded by HS07522. The later enzyme is expressed only in skeletal muscle [PMID 14629038, 17202134]. Both enzymes are located in the peroxisome [PMID 17202134]. Expression constructs of human IDI2 in Saccharomyces cerevisiae were able to complement isomerase function in an idi1-deficient yeast strain. The enzyme was partially purified and characterized [PMID 17202134].
   enzyme: isopentenyl-diphosphate delta-isomerase, encoded by IDI1; activated by Mg2+ (allosteric); located in peroxisome; evidence: experimental, PMID 8806705. Note: HS00895 encodes a peroxisomally-localized enzyme that catalyzes the interconversion of 3-methylbut-3-en-1-yl diphosphate (IPP) to its highly electrophilic isomer, prenyl diphosphate (DMAPP). This is a crucial activation step in the biosynthesis of isoprenoids, as these two compounds are the substrates for successive reactions that result in the synthesis of (2E,6E)-farnesyl diphosphate and, ultimately, cholesterol. There are two isozymes in humans, encoded by HS00895 [PMID 8188698] and HS07522 [PMID 14629038, 17202134]. Both enzymes are located in the peroxisome [PMID 17202134]. The HS00895 gene was cloned, overproduced in Escherichia coli and purified to > 90% homogeneity [PMID 8806705]. The recombinant protein catalyzed the isomerization of IPP to DMAPP and was maximally active at pH 7.0 in the presence of Mg2+. The crystal structure of the enzyme was obtained at 1.7 Å resolution, and the complex structure with its native substrate was obtained at 1.9 Å resolution [PMID 17250851]. The enzyme is monomeric. It has been shown in peroxisomal deficiency diseases such as Zellweger syndrome and neonatal adrenoleukodystrophy that there is reduction in IPP isomerase activity.

Genes (11): HADHB, ACAT1, ACAT2, HMGCS2, HMGCS1, HMGCR, MVK, PMVK, MVD, IDI2, IDI1
